An enzyme

[Reaction]
  L-alanine + vanillin = pyruvate + vanillylamine

[Reactions in KEGG]
  4-Hydroxy-3-methoxy-benzaldehyde + L-Alanine <=> Vanillylamine + Pyruvate (R12622)

[Substrates]
  L-alanine; vanillin

[Products]
  pyruvate; vanillylamine

[Pathways]
  Biosynthesis of various alkaloids (map00996)
  Metabolic pathways (map01100)
  Biosynthesis of secondary metabolites (map01110)

The enzyme described above: vanillin aminotransferase
EC 2.6.1.119
Class: Transferases > Transferring nitrogenous groups > Transaminases
Systematic name: L-alanine:vanillin aminotransferase
Also called: VAMT (gene name)

[Comment]
  The enzyme participates in the biosynthesis of capsaicinoids in pungent cultivars of Capsicum sp. In vivo it has only been assayed in the reverse direction, where the preferred amino group acceptors were found to be pyruvate and oxaloacetate.

[Orthologs]
  vanillin aminotransferase (VAMT, K24276)

[History]
  EC 2.6.1.119 created 2020

[References]
  Curry et al. Transcripts for possible capsaicinoid biosynthetic genes are differentially accumulated in pungent and non-pungent Capsicum spp. Plant Sci 148:47-57 (1999)
  del Rosario Abraham-Juarez M et al. Virus-induced silencing of Comt, pAmt and Kas genes results in a reduction of capsaicinoid accumulation in chili pepper fruits. Planta 227:681-95 (2008) PMID:17999078
  Lang Y et al. Functional loss of pAMT results in biosynthesis of capsinoids, capsaicinoid analogs, in Capsicum annuum cv. CH-19 Sweet. Plant J 59:953-61 (2009) PMID:19473323
  Gururaj HB et al. Functional validation of Capsicum frutescens aminotransferase gene involved in vanillylamine biosynthesis using Agrobacterium mediated genetic transformation studies in Nicotiana tabacum and Capsicum frutescens calli cultures. Plant Sci 195:96-105 (2012) PMID:22921003
  Weber N et al. Biocatalytic potential of vanillin aminotransferase from Capsicum chinense. BMC Biotechnol 14:25 (2014) PMID:24712445
